Transport systems of one family in the Transporter Classification Database (Viral Fusion Pores).

S protein of 226 aas and 4-5 TMSs; a member of the viral major surface antigen (vMSA) family
Example: S protein of Hepatitis B virus (HBV) (A7XED7) [Virus]
Substrates: molecule
Protein: A7XED7 - S protein - Hepatitis B virus (HBV) - 5 TMS

The entry described above is The Hepadnaviral S Fusion Protein (HBV-S Protein) Family (TC 1.G.6).